Reaction: Agmatine <-> Agmatine (SABIO-RK)

Homo sapiens: enzyme, SLC22A2 (O15244). Source: Agmatine is efficiently transported by non-neuronal monoamine transporters extraneuronal monoamine transporter (EMT) and organic cation transporter 2 (OCT2) (PMID 12538837).
  - Agmatine => Agmatine; tissue kidney
Homo sapiens: enzyme, SLC22A2 (O15244). Source: OCT2 and MATE1 provide bidirectional agmatine transport (PMID 21128598).
  - Agmatine => Agmatine
Homo sapiens: enzyme, SLC22A1 (O15245). Source: OCT2 and MATE1 provide bidirectional agmatine transport (PMID 21128598).
  - Agmatine => Agmatine
Homo sapiens: enzyme, SLC22A3 (O75751). Source: Agmatine is efficiently transported by non-neuronal monoamine transporters extraneuronal monoamine transporter (EMT) and organic cation transporter 2 (OCT2) (PMID 12538837).
  - Agmatine => Agmatine
Homo sapiens: enzyme, SLC47A1 (Q96FL8). Source: OCT2 and MATE1 provide bidirectional agmatine transport (PMID 21128598).
  - Agmatine => Agmatine
Rattus norvegicus: enzyme, Slc22a3 (O88446). Source: Agmatine is efficiently transported by non-neuronal monoamine transporters extraneuronal monoamine transporter (EMT) and organic cation transporter 2 (OCT2) (PMID 12538837).
  - Agmatine => Agmatine
Rattus norvegicus: enzyme, Slc22a2 (Q9R0W2). Source: Agmatine is efficiently transported by non-neuronal monoamine transporters extraneuronal monoamine transporter (EMT) and organic cation transporter 2 (OCT2) (PMID 12538837).
  - Agmatine => Agmatine